Soluble guanylate cyclase-cyclic guanosine monophosphate pathway
Retrospection on the Role of Soluble Guanylate Cyclase in Parkinson's Disease. Mohankrishna Ghanta, et al. J Pharmacol Pharmacother. 2017 Jul-Sep;8(3):87-91. PMC5642137, F4
